A biochemical reaction

## Equation
Pyridoxamine phosphate + Pyruvate <=> Pyridoxal phosphate + D-Alanine

## Compounds
Pyridoxal phosphate (C00018, C8H10NO6P)
Pyruvate (C00022, C3H4O3)
D-Alanine (C00133, C3H7NO2)
Pyridoxamine phosphate (C00647, C8H13N2O5P)

## Substrate-product pairs
Pyruvate / D-Alanine (RC00008)
Pyridoxal phosphate / Pyridoxamine phosphate (RC00048)

Name of this reaction: Pyridoxamine-5'-phosphate:2-oxoglutarate aminotransferase
KEGG reaction R01147

## Cross-references
RHEA: 28565
